elavl2 (ZFIN:ZDB-GENE-040704-9)
Organism: Danio rerio
Type: Gene Ontology causal activity model

Annotated activities:
- elavl2 has mRNA 3'-UTR binding [direct assay: PMID 24735541]